Relations of Homo sapiens BPY2B in Comparative Toxicogenomics Database, through Pathway Commons
Pathway Commons computed the links between genes from records about chemicals. Many just mean that two genes share a chemical or a treatment in the cited papers.

BPY2B is affected by CGP 52608 [PMID 28238834]; aflatoxin B1 [PMID 27153756]; benzo[a]pyrene [PMID 22316170]; cadmium atom [PMID 35301059].
BPY2B is in a complex with RORA.